Isopentenyl diphosphate biosynthesis via DXP pathway in Clostridium botulinum (strain Okra / Type B1)

Class: Isoprenoid biosynthesis

Sub-pathway: isopentenyl diphosphate from 1-deoxy-D-xylulose 5-phosphate
Step 1 of 6: 1-deoxy-D-xylulose 5-phosphate reductoisomerase, gene dxr (CLD_2214), UniProt B1II57, EC 1.1.1.267
  1-deoxy-D-xylulose 5-phosphate + NADPH + H(+) => 2-C-methyl-D-erythritol 4-phosphate + NADP(+) [RHEA:13717]
  Cofactors: Mg(2+), Mn(2+)
  Function: Catalyzes the NADPH-dependent rearrangement and reduction of 1-deoxy-D-xylulose-5-phosphate (DXP) to 2-C-methyl-D-erythritol 4-phosphate (MEP).
  Evidence for the pathway: by sequence model
Step 2 of 6: 2-C-methyl-D-erythritol 4-phosphate cytidylyltransferase, gene ispD (CLD_0997), UniProt B1IGH9, EC 2.7.7.60
  2-C-methyl-D-erythritol 4-phosphate + CTP + H(+) = 4-CDP-2-C-methyl-D-erythritol + diphosphate [RHEA:13429]
  Function: Catalyzes the formation of 4-diphosphocytidyl-2-C-methyl-D-erythritol from CTP and 2-C-methyl-D-erythritol 4-phosphate (MEP).
  Evidence for the pathway: by sequence model
Step 3 of 6: 4-diphosphocytidyl-2-C-methyl-D-erythritol kinase, gene ispE (CLD_0665), UniProt B1IE03, EC 2.7.1.148
  4-CDP-2-C-methyl-D-erythritol + ATP = 4-CDP-2-C-methyl-D-erythritol 2-phosphate + ADP + H(+) [RHEA:18437]
  Evidence for the pathway: by sequence model
Step 4 of 6: 2-C-methyl-D-erythritol 2,4-cyclodiphosphate synthase, gene ispF (CLD_0719), UniProt B1ID41, EC 4.6.1.12
  4-CDP-2-C-methyl-D-erythritol 2-phosphate = 2-C-methyl-D-erythritol 2,4-cyclic diphosphate + CMP [RHEA:23864]
  Cofactors: a divalent metal cation
  Function: Involved in the biosynthesis of isopentenyl diphosphate (IPP) and dimethylallyl diphosphate (DMAPP), two major building blocks of isoprenoid compounds. Catalyzes the conversion of 4-diphosphocytidyl-2-C-methyl-D-erythritol 2-phosphate (CDP-ME2P) to 2-C-methyl-D-erythritol 2,4-cyclodiphosphate (ME-CPP) with a corresponding release of cytidine 5-monophosphate (CMP).
  Evidence for the pathway: by sequence model
